Candidate Homo sapiens genes, from OCR of the figure and alias matching: IRF3, MAVS, TBK1, CTD

Caption: Mechanisms by which TGEV evades host PRRs-mediated innate immune responses. In uninfected cells, viral RNA is recognized by endosomal Toll-like receptors (TLR3/TLR7) or cytoplasmic sensors such as Melanoma Differentiation - Associated Gene 5 (MDA5). This recognition triggers downstream signaling cascades via adaptor kinases and transcription factors, ultimately leading to the production of type I interferons and pro - inflammatory cytokines.However, during TGEV infection, viral non-structural proteins (NS) inhibit key signaling nodes by promoting protein degradation or functional inactivation, thereby disrupting the TLR/RLR signaling pathways. This results in impaired nuclear translocation of IRF3 and NF-κB,along with reduced cytokine expression. In addition, TGEV evades MDA5 recognition by modifying the viral RNA cap structure through 2’-O methylation (m7GpppNm), which prevents MDA5 binding and subsequent activation of downstream signaling
Paper: Mechanism by which porcine transmissible gastroenteritis virus disrupts host innate immunity. Zian Wang, et al. Front Immunol. 2025;16(NA). PMC12507764, F3
Pathway figure: Mechanisms by which TGEV evades host PRRs-mediated innate immune responses
